Putative neutrophil cytosol factor 1B (gene NCF1B, UniProt A6NI72, HMDBP08894, locus 7q11.23); also called NCF-1B, Putative SH3 and PX domain-containing protein 1B

Organism: Homo sapiens
Type: enzyme
Location: Cytoplasm
General function: Involved in protein binding
Specific function: May be required for activation of the latent NADPH oxidase (necessary for superoxide production)
Domains: PX (PF00787), SH3_1 (PF00018), p47_phox_C (PF08944)

Associated metabolites
NADPH

Gene Ontology
Function: phospholipid binding; lipid binding; phosphoinositide binding; protein binding; binding
Process: cell communication; cellular process

References
PMID 12853948